Prephenate biosynthesis in Yersinia pestis

Class: Metabolic intermediate biosynthesis

Sub-pathway: prephenate from chorismate
Step 1 of 1: Secreted chorismate mutase, gene pheA2 (y2828), UniProt Q7CHH5, EC 5.4.99.5
  chorismate => prephenate [RHEA:13897] PMID:18727669
  Location: Periplasm
